Pathway: L-tryptophan degradation via kynurenine pathway
Organism: Ruegeria pomeroyi (strain ATCC 700808 / DSM 15171 / DSS-3) (Silicibacter pomeroyi)

Class: Amino-acid degradation

Sub-pathway: L-kynurenine from L-tryptophan
Step 1 of 2: Tryptophan 2,3-dioxygenase, gene kynA (SPOA0409), UniProt Q5LKH2, EC 1.13.11.11
  L-tryptophan + O2 = N-formyl-L-kynurenine [RHEA:24536]
  Cofactors: heme
  Evidence for the pathway: by sequence model
